Biomarkers of Cancer Stem Cells for Experimental Research and Clinical Application
Biomarkers of Cancer Stem Cells for Experimental Research and Clinical Application. Shigeo Saito, et al. J Pers Med. 2022 May;12(5):715. PMC9147761, F1

Cancer initiation and the process of cell stemness induction (reprogramming) employs overlapping molecular signaling and epigenetic pathways. Expression of transcription factors—such as OCT4, KLF4, SOX2, NANOG, and JDP2—is necessary for cancer initiation, along with genetic mutations and epigenetic changes. In somatic stem cells, for example MSCs, an increased expression of CD133 by the JAK-STAT 3 pathway activates the migration of MSCs to cancer cells and can increase the number of CSCs. CSC niche factors that induce self-renewal of CSCs stimulate angiogenesis and recruit other cells producing additional factors related to tumor metastasis. Patient-derived iPCSC organoid models are useful for examining the mechanisms of drug resistance and cancer progression.

Candidate Homo sapiens genes, from OCR of the figure and alias matching: IL6, EPCAM, JDP2, NANOG, BMI1
Candidate Mus musculus genes, from OCR of the figure and alias matching: Il6, Epcam, Jdp2, Nanog, Bmi1
